EC 1.14.13.9, kynurenine 3-monooxygenase (SABIO-RK enzyme)
Other names: L-kynurenine,NADPH:oxygen oxidoreductase (3-hydroxylating); kynurenine 3-hydroxylase; kynurenine hydroxylase; L-kynurenine-3-hydroxylase
Class: Oxidoreductases > Acting on paired donors with incorporation of molecular oxygen > With NADH or NADPH as one donor, and incorporation of one atom of oxygen

Reactions measured:
- H+ + NADPH + O2 + L-Kynurenine <-> H2O + NADP+ + 3-Hydroxy-L-kynurenine
- NADH + H+ + O2 + L-Kynurenine <-> NAD+ + H2O + 3-Hydroxy-L-kynurenine
- L-Kynurenine + KMO-FAD <-> Enzyme-FAD-L-Kynurenine complex
- KMO-FAD + m-Nitrobenzoylalanine <-> Enzyme-FAD-m-Nitrobenzoylalanine complex